Organism: Mus musculus (Mouse)

Sub-pathway: (S)-allantoin from urate
Step 1 of 3: Uricase, gene Uox, UniProt P25688, EC 1.7.3.3
  urate + O2 + H2O = 5-hydroxyisourate + H2O2 [RHEA:21368]
  Location: Peroxisome. Mitochondrion
  Function: Catalyzes the oxidation of uric acid to 5-hydroxyisourate, which is further processed to form (S)-allantoin.
Step 2 of 3: 5-hydroxyisourate hydrolase, gene Urah, UniProt Q9CRB3, EC 3.5.2.17
  5-hydroxyisourate + H2O = 5-hydroxy-2-oxo-4-ureido-2,5-dihydro-1H-imidazole-5-carboxylate + H(+) [RHEA:23736] PMID:16462750, PMID:17085964
  Location: Peroxisome
  Function: Catalyzes the hydrolysis of 5-hydroxyisourate (HIU) to 2-oxo-4-hydroxy-4-carboxy-5-ureidoimidazoline (OHCU).
Step 3 of 3: 2-oxo-4-hydroxy-4-carboxy-5-ureidoimidazoline decarboxylase, gene Urad, UniProt Q283N4, EC 4.1.1.97
  5-hydroxy-2-oxo-4-ureido-2,5-dihydro-1H-imidazole-5-carboxylate + H(+) => (S)-allantoin + CO2 [RHEA:26301] PMID:16462750
  Location: Peroxisome

Pathway: urate degradation (purine metabolism) in Mus musculus (Mouse).
